Pathway figure: Therapeutic innovations in triple negative breast cancer: integrating molecular targeting and monoclonal antibody strategies
Paper: Therapeutic innovations in triple negative breast cancer: integrating molecular targeting and monoclonal antibody strategies. Prince Ahad Mir, et al. Front Oncol. 2025;15(NA). PMC12504885, F4
Text mining of the figure suggests these Homo sapiens genes: STAT3, GSK3B, APC, MTOR

Caption: Major Signaling pathway in TNBC chemoresistance; IIK (IκB Kinase), NF-κB, PI3K, AKT, mTOR, JAK, STAT3, Dvl (Dishevlled) APC, GSK-3β, Notch intracellular domain (78)
